Clarithromycin
Bos taurus, Comparative Toxicogenomics Database, MeSH D017291

Clarithromycin binds to protein:
- ALB (PMID 18781017)
